Causal activity model. Organism: Saccharomyces cerevisiae S288C.

1. chromatin binding, enabled by SPN1 [PMID 29300974]
   part of: nucleosome assembly [PMID 29300974]

Gene products: SPN1

Model: Spn1p is multi-functional chromatin binding protein